Ywhaz (MGI:MGI:109484)
Organism: Mus musculus
Type: Gene Ontology causal activity model

Annotated activities:
- Ywhaz acts causally upstream of or within protein targeting [PMID 12446771]
- Ywhaz acts causally upstream of or within regulation of programmed cell death [PMID 19451227]
- Ywhaz has protein binding; input Map3k5 [PMID 19451227]
- Ywhaz has protein binding; input Rara [PMID 18495661]
- Ywhaz has protein binding; input Mapt; occurs in brain [PMID 19014373]
Other statements:
- Ywhaz (located in mitochondrion (part of brain)) [PMID 14651853]
- Ywhaz (located in mitochondrion (part of heart)) [PMID 14651853]
- Ywhaz (located in mitochondrion (part of liver)) [PMID 14651853]
- Ywhaz (located in mitochondrion (part of metanephros)) [PMID 14651853]
- Ywhaz (located in nucleus) [PMID 15615787]